D-xylose xylohydrolase
KEGG reaction R01433

Equation
D-Xylose + 1,4-beta-D-Xylan <=> 1,4-beta-D-Xylan + H2O

Compounds
- H2O (C00001, H2O)
- D-Xylose (C00181, C5H10O5)
- 1,4-beta-D-Xylan (C02352, (C5H8O4)n)

Substrate-product pairs
- D-Xylose / 1,4-beta-D-Xylan (RC00467)

Pathways
- Amino sugar and nucleotide sugar metabolism (map00520)
- Metabolic pathways (map01100)

Enzymes
- xylan 1,4-beta-xylosidase (EC 3.2.1.37)

Orthologs
- xylan 1,4-beta-xylosidase (xynB, K01198): E. coli yagH
- xylan 1,4-beta-xylosidase (XYL4, K15920): Arabidopsis AT3G19620, AT5G09700, BXL3, XYL4
- xylan 1,4-beta-xylosidase (xylA, K22268)

Comment
- Same as: R06203
